Possible Homo sapiens genes, matched automatically to the figure's text: LRP5, LRP6, GLS, EIF2A, ATF4

Caption: Wnt signaling through Frizzled (Fz) and Lrp5/6 activates mTORC1 in a PI3K-Akt dependent manner; mTORC1 increases the protein abundance of glutaminase (Gls) and stimulates glutamine oxidation for ATP production. The increase in glutamine consumption results in lower intracellular glutamine levels that activate the Gcn2-Atf4 stress pathway and up-regulate the transcription of genes important for protein translation. Gln: glutamine; Glu: glutamate; α-KG: α-ketoglutarate. See original reference for details [, ].
Paper: Wnt signaling and cellular metabolism in osteoblasts. Courtney M Karner, et al. Cell Mol Life Sci. ;74(9):1649-1657. PMC5380548, F2
Pathway figure: Wnt signaling and cellular metabolism in osteoblasts
